The Rictor/mTORC2 (Rictor) Family (TC 8.A.188)
==============================================

Transporter Classification Database family. Class 8: Accessory Factors Involved in Transport; subclass 8.A: Auxiliary transport proteins. 10 transport systems.

8.A.188.1.1  RICTOR/mTORC2 of 1708 aas. Rictor is a subunit of mTORC2, which regulates cell growth and survival in response to hormonal signals. mTORC2 is activated by growth factors, but, in contrast to mTORC1, it seems to be nutrient-insensitive. mTORC2 seems to function upstream of Rho GTPases to regulate the actin cytoskeleton, probably by activating one or more Rho-type guanine nucleotide exchange factors (Sarbassov et al. 2004). mTORC2 promotes the serum-induced formation of stress-fibers or F-actin (Jacinto et al. 2004). mTORC2 plays a critical role in AKT1 'Ser-473' phosphorylation, which may facilitate the phosphorylation of the activation loop of AKT1 on 'Thr-308' by PDK1 which is a prerequisite for full activation (Sarbassov et al. 2005). mTORC2 regulates the phosphorylation of SGK1 at 'Ser-422' and also modulates the phosphorylation of PRKCA on 'Ser-657'. It plays an essential role in embryonic growth and development.
  Example: Rictor of Homo sapiens
  Protein: RICTOR (Q6R327) - Rapamycin-insensitive companion of mTOR - Homo sapiens (Human)

8.A.188.1.2  Uncharacterized protein of 1288 aas and 2 possible centrally located TMSs.
  Example: UP of Aureobasidium pullulans
  Protein: TIA47642.1 - hypothetical protein D6C77_10170 - Aureobasidium pullulans - 1 TMS

8.A.188.1.3  Uncharacterized protein of 1026 aas and 0 - 4 centrally located TMSs.
  Example: UP of Pomphorhynchus laevis
  Protein: KAI0989254.1 - hypothetical protein GJ496_007144 - Pomphorhynchus laevis

8.A.188.1.4  Uncharacterized protein of 1170 aas and 0 TMSs.
  Example: UP of Schistosoma bovis
  Protein: RTG88142.1 - uncharacterized protein DC041_0010780 - Schistosoma bovis

8.A.188.1.5  Uncharacterized protein of 1282 aas and 0 TMSs
  Example: UP of Aphanomyces invadans
  Protein: XP_008874259.1 - hypothetical protein, variant 2 - Aphanomyces invadans

8.A.188.1.6  Putative TORC2 complex subunit of 1261 aas and 0 TM
  Example: TORC2 complex subunit of Clavispora lusitaniae
  Protein: OVF07687.1 - putative TORC2 complex subunit - Clavispora lusitaniae

8.A.188.1.7  Uncharacterized protein of 1988 aas
  Example: UP of Hydatigera taeniaeformis
  Protein: VDM31550.1 - unnamed protein product - Hydatigera taeniaeformis

8.A.188.1.8  Cytosolic regulator Pianissimo of 839 aas and 2 TM
  Example: Pianissimo of Reticulomyxa filosa
  Protein: ETO30231.1 - cytosolic regulator Pianissimo - Reticulomyxa filosa - 2 TMS

8.A.188.1.9  Uncharacterized protein of 1321 aas and possibly 2 TMSs.
  Example: UP of Monosiga brevicollis
  Protein: XP_001748040.1 - uncharacterized protein MONBRDRAFT_27614 - Monosiga brevicollis MX1 - 2 TMS

8.A.188.1.10  Uncharacterized protein of 1165 aas and 2 possible TMSs.
  Example: UP of Stentor coeruleus
  Protein: OMJ82451.1 - hypothetical protein SteCoe_16860 - Stentor coeruleus - 2 TMS